meprin B
EC 3.4.24.63
Class: Hydrolases > Acting on peptide bonds (peptidases) > Metalloendopeptidases
Also called: meprin-b

Reaction
Hydrolysis of proteins, including azocasein, and peptides. Hydrolysis of -His5!Leu-, -Leu6!Cys-, -Ala14!Leu- and -Cys19!Gly- bonds in insulin B chain

Comment
A brush border membrane-bound metalloendopeptidase known from the intestine of all mouse strains that have been tested, and the kidney of certain inbred strains. A tetramer of meprin beta subunits (in contrast to meprin A, which contains both alpha and beta subunits). Occurs in the kidney as a proenzyme that can be activated by trypsin. Meprin B is inhibited by both EDTA and 1,10-phenanthroline, but not by phosphoramidon, captopril or thiorphan. In peptidase family M12 (astacin family)

Orthologs
meprin B (MEP1B, K08606): human MEP1B

History
EC 3.4.24.63 created 1995

References
Kounnas MZ et al. Meprin-A and -B. Cell surface endopeptidases of the mouse kidney. J Biol Chem 266:17350-7 (1991) PMID:1894622
Gorbea CM et al. Cloning, expression, and chromosomal localization of the mouse meprin beta subunit. J Biol Chem 268:21035-43 (1993) PMID:8407940
Johnson GD and Hersh LB. Expression of meprin subunit precursors. Membrane anchoring through the beta subunit and mechanism of zymogen activation. J Biol Chem 269:7682-8 (1994) PMID:7510289
Wolz RL and Bond JS. Meprins A and B. Methods Enzymol 248:325-45 (1995) PMID:7674930
